Organism: Streptomyces coelicolor A3(2)
Source: Abasy Atlas

Activated targets (28):
- dmdR1 (SCO4394), iron repressor: weak evidence
- SCO5419: weak evidence
- SCO7511: weak evidence
- SCO3401: weak evidence
- mdh (SCO4827), malate dehydrogenase: weak evidence
- purM (SCO4087): weak evidence
- SCO4293: weak evidence
- SCO3247, acyl CoA oxidase: weak evidence
- SCO2627: weak evidence
- folD (SCO4824): weak evidence
- SCO5881, response regulator: weak evidence
- sodF1 (SCO2633), superoxide dismutase [Fe-Zn]: weak evidence
- SCO2180: weak evidence
- SCO4164: weak evidence
- cya (SCO4928): weak evidence
- sucC1 (SCO4808): weak evidence
- SCO2387: weak evidence
- SCO3079: weak evidence
- SCO2181: weak evidence
- tpiA (SCO1945): weak evidence
- SCO3231, CDA peptide synthetase II: weak evidence
- SCO6282, 3-oxoacyl-[acyl-carrier protein] reductase: weak evidence
- gap (SCO1947): weak evidence
- SCO5144: weak evidence
- purD (SCO4068): weak evidence
- pdxS (SCO1523): weak evidence
- upp (SCO4041): weak evidence
- serC (SCO4366): weak evidence

Repressed targets (43):
- SCO7692: weak evidence
- SCO0475: weak evidence
- SCO7691: weak evidence
- SCO0473: weak evidence
- SCO7679: weak evidence
- SCO7676: weak evidence
- SCO5107: weak evidence
- proS (SCO5699): weak evidence
- SCO7412: weak evidence
- SCO2371: strong evidence
- SCO2505, ABC-transporter metal-binding lipoprotein: weak evidence
- SCO2507, metal transport ABC transporter: weak evidence
- SCO2506, metal transport ABC transporter: weak evidence
- ackA (SCO5424): weak evidence
- SCO7680: weak evidence
- SCO2210, glutamine synthetase: weak evidence
- SCO7686: weak evidence
- gpmA (SCO4209): weak evidence
- SCO1935: weak evidence
- glnA (SCO2198), glutamine synthetase I: weak evidence
- SCO7690: weak evidence
- SCO6275: weak evidence
- SCO7685: weak evidence
- SCO7684: weak evidence
- SCO7687: weak evidence
- SCO7000: weak evidence
- SCO7681: strong evidence
- SCO0379, catalase: weak evidence
- SCO7683: weak evidence
- SCO7682: strong evidence
- pnp (SCO5737): weak evidence
- SCO7689: weak evidence
- SCO2183: strong evidence
- SCO2241: weak evidence
- pta (SCO5425): weak evidence
- SCO5113: weak evidence
- pgk (SCO1946): weak evidence
- SCO7677: weak evidence
- rpmB2 (SCO3429): weak evidence
- pheS (SCO1595): weak evidence
- alaS (SCO1501): weak evidence
- SCO7688: weak evidence
- SCO7678: weak evidence

Targets with no stated sign (3):
- SCO3820: weak evidence
- redD (SCO5877), transcriptional regulator RedD: strong evidence
- actII-4 (SCO5085), actinorhodin cluster activator protein: strong evidence

Regulon: SCO5405 regulon
